microRNA: hsa-miR-20a-3p
Species: Homo sapiens
Database: DIANA-TarBase

Experimentally supported targets (477):
ABCA3, ABCB7, ACACA, ACTR2, ADAMTS1, ADI1, ADNP, AFF4, AHNAK, AHNAK2, AHR, ANAPC7, ANKRD1, ANKRD12, ANKRD17, ANKRD28, AP1B1, AP1S1, AP2B1, APEX1, APLN, ARF1, ARFGEF1, ARHGAP24, ARHGAP27,
ARHGAP29, ARHGAP35, ARHGEF12, ARID1B, ARIH1, ARL2, ARL6IP1, ARPC5L, ARVCF, ASAP2, ASB8, ASF1A, ASNS, ATG9A, ATL3, ATMIN, ATP6V1H, ATXN1, ATXN1L, ATXN2L, BABAM2, BAG3, BCL2L1, BMP6, BMPR2,
BRD4, C1orf122, CAPRIN1, CAPZA2, CASP3, CCDC6, CCN1, CCNB2, CCNI, CCT2, CD59, CD93, CDC42BPB, CDC42SE2, CDKN1A, CDYL2, CEP350, CFI, CHPF2, CIC, CKAP2, CLDN5, CLEC1A, CLIC4, CLIP2,
CLTC, CMTM3, CNOT8, COLGALT1, COPG2, COPS5, COX7B, CREBBP, CSE1L, CSNK2A1, CSTPP1, CTNNA1, CTNNB1, CTNND1, CTSD, CTSZ, CTTNBP2NL, CYB561A3, CYFIP2, DAB2, DAD1, DAZAP2, DCAF7, DDB1, DDX24,
DDX42, DDX6, DESI2, DGKH, DGLUCY, DHX8, DIAPH1, DNAJC13, DNAJC5, DOCK1, DOCK4, DOCK7, DOCK9, DTX3L, DUSP6, DYNC1H1, ECSCR, EIF2D, EIF2S3B, EIF3A, EIF3E, EIF3L, EIF4A2, EIF4G2, ELK4,
ENAH, ENDOD1, ENG, EPB41L3, ERLEC1, ESRP2, ETNK2, EXOC6, FAF1, FAM107A, FAM78A, FBXO45, FBXW7, FLNB, FLNC, FNTA, FOCAD, FOSB, FOXC2, FSCN1, FUBP1, FYRD1, FZD4, G3BP1, GBA2,
GBF1, GBP4, GDI2, GET3, GIMAP6, GLG1, GPR176, GSN, GTF2H1, GTF3C2, GTPBP4, H2AC20, HECTD1, HERC4, HIPK1, HIPK3, HMGA1, HMGB2, HNRNPD, HNRNPF, HNRNPH1, HNRNPL, HNRNPUL1, HOXA10, HUWE1,
IARS1, IER2, IGFBP2, IL13RA1, ILF3, INF2, INIP, INPP5K, IPO5, IPO7, IPO8, IQSEC1, IRF2BP2, ITGB5, ITGB8, ITPR2, IVNS1ABP, JAG1, KDM4A, KHDRBS1, KHNYN, KIF1C, KLF6, KMT2A, KPNA2,
KPNA3, KPNB1, KRT19, KRT7, LAMA4, LAMC1, LGMN, LIMK2, LMNB1, LMTK2, LONP1, LRBA, LRP2BP, LRRC47, LY75, MACF1, MAEL, MAML3, MAP1B, MAP4, MAST4, MATR3, MAX, MAZ, MBOAT7,
MCMBP, MDH1, MED12, MED15, MED24, MED4, MKNK2, MLLT10, MMRN2, MRPL20, MRPL23, MRPS26, MSH6, MSN, MTA1, MTA2, MTA3, MTAP, MTCH1, MTF2, MTNAP1, MTOR, MTPN, MTUS1, MYOF,
NAA16, NAA60, NARS1, NAT9, NAV1, NBEA, NBEAL2, NCK1, NCOA7, NDUFA10, NEDD8, NEDD9, NFAT5, NFATC2IP, NFRKB, NHSL2, NIN, NLRX1, NMT2, NOL6, NOSIP, NOTCH1, NOVA1, NPAS2, NPTN,
NR1D2, NR2C2, NRDC, NRIP1, NRP1, NUDCD3, NUFIP2, OSBPL7, PABPC3, PAFAH1B2, PAICS, PAM, PCDH1, PCDHAC2, PCM1, PCNX1, PDAP1, PDCD6, PDCD6IP, PDIA4, PEA15, PEAK1, PEX26, PGD, PHACTR2,
PHETA2, PHLDA1, PITPNB, PITPNM2, PKNOX1, PLA2G12A, PLCG1, PLEC, PLIN3, PLXNA2, PLXNA4, PLXND1, PNP, POGK, POLDIP2, POLR2B, POU2AF1, POU2F2, PPA1, PPP1R11, PPP1R13B, PPP4R3A, PPP6R1, PPRC1, PPTC7,
PRELID1, PRICKLE4, PRKAR1A, PRKAR2A, PRKDC, PRMT5, PRNP, PRPF8, PRR11, PRRC2B, PRUNE2, PSMB5, PSMC3, PSMD1, PSMD4, PSMF1, PTOV1, PTTG1IP, RAB15, RAC1, RAC2, RAD50, RBFOX2, RBM12, RBM14,
RBM38, RCOR3, REEP4, RETREG2, RGN, RICTOR, RIF1, RNF111, RNF14, RNF152, RNF19A, RNF2, RNPS1, RP11-201K10.3, RPL26, RPL5, RPS6KC1, RTF1, SAP18, SBNO1, SCAF11, SCO1, SCRIB, SEC24A, SEC24D,
SELENON, SEMA3F, SENP5, SEPTIN2, SERTAD2, SET, SETD2, SETD5, SF1, SF3A1, SGMS2, SH2B3, SH3GLB1, SHISA5, SHOC2, SIMC1, SKI, SKIC3, SKP1, SLC20A1, SLC25A28, SLC71A1, SLC9D1, SLFN11, SMARCA2,
SMARCA4, SMC1A, SMIM14, SMU1, SNRK, SOCS6, SON, SORBS3, SOX18, SPAG9, SPPL3, SREBF2, SRGAP1, SRP68, SRPRA, SSH1, SSR2, SSRP1, ST3GAL3, STARD3NL, STAT3, STAU1, STIP1, SUCLG2, SUGP1,
SUPT6H, SURF4, SYNE2, TGFBRAP1, THBS1, TLN1, TM4SF1, TM9SF3, TMED8, TMSB4X, TMX3, TNFRSF10B, TNFRSF1B, TNK2, TNRC18, TNRC6A, TP53BP2, TPM2, TRIP12, TRRAP, TSC2, TSPAN14, TUBB6, U2AF2, UBA1,
UBE2W, UBE2Z, UBE4B, UBQLN2, UBQLN4, UCHL1, USP22, UTRN, VAV3, VKORC1L1, VPS4A, VPS54, WDFY3, WDR26, WDR74, YIPF3, YOD1, YPEL2, YWHAH, YWHAQ, ZFP91, ZFYVE26, ZNF462, ZNF521, ZNF669,
ZNF792, ZNF800
